# Poxviridae protein A33
KEGG ortholog K25940
Symbol: A33R

## Pathways
- Virion - Orthopoxvirus (map03268)

## Functional classification
- KEGG Orthology (KO) > Brite Hierarchies > Viral protein families > Viral proteins
- Viral proteins > dsDNA viruses > Poxviridae

## References
- Smith GL et al. Nucleotide sequence of 42 kbp of vaccinia virus strain WR from near the right inverted terminal repeat. J Gen Virol 72 ( Pt 6):1349-76 (1991) PMID:2045793
- Roper RL et al. The envelope protein encoded by the A33R gene is required for formation of actin-containing microvilli and efficient cell-to-cell spread of vaccinia virus. J Virol 72:4192-204 (1998) PMID:9557708
